Automatic matches of the figure's words to Homo sapiens gene names (unchecked): TP53, LDHA, PDK1, KEAP1, CUL3

Caption: AMPK is a negative regulator of the Warburg effect in Fumarate hydratase-deficient kidney cancer. Fumarate hydratase (FH)-deficient kidney cancer, characterized by impaired oxidative phosphorylation, and undergoes a metabolic shift to aerobic glycolysis to generate ATP required for the increased energetic demands of rapidly proliferating cells. The increased glycolysis suppresses expression and activation of AMPK which results in increased S6 and ACC activity, promoting anabolic growth and proliferation. Decreased AMPK results in decreased p53 and the iron transporter, DMT1. The iron responsive proteins, IRP1 and IRP2, as well as the IRP target, transferrin receptor protein 1 (TFRC) are elevated, indicating that cytosolic iron concentrations decrease secondary to decreased DMT1 activity. Prolyl hydroxylase, which is sensitive to iron levels, would be inhibited by decreased cytosolic iron levels, stabilizing HIF1α. Fumarate, which increases in FH-deficient cells, has been shown to inhibit prolyl hydroxylase, which would lead to further stabilization of HIF1α, increasing transcription of factors such as vascular endothelial growth factor (VEGF) and the glucose transporter, GLUT1. Increased fumarate has been shown to succinate KEAP1, thus altering it's conformation and disrupting its ability to induce degradation of Nrf2. Nrf2 transcription is increased activating anti-oxidant response and protecting against oxidative stress. Increased HIF1α would stimulate LDHA, increasing lactate production, and would stimulate PDK1, which inhibits PDH and would decrease entry of pyruvate into the TCA cycle. FH-deficient kidney cancer use a glutamine-dependent reductive carboxylation rather than rather than oxidative metabolism for citrate formation (red arrows). Glutamine is the major source for the increased fatty acid synthesis required for rapid proliferation in these cells with disabled normal oxidative phosphorylation. Potential approaches for treatment of this aggressive form of kidney cancer include agents that stimulate AMPK, agents that target the tumor vasculature and glucose transport, agents that inhibit LDHA and agents that target the critical glutamine-dependent reductive fatty acid/lipid synthetic pathway.
Paper: Molecular Pathways: Fumarate Hydratase-Deficient Kidney Cancer: Targeting the Warburg Effect in Cancer. W. Marston Linehan, et al. Clin Cancer Res. ;19(13):3345-3352. PMC4447120, F1
Pathway figure: AMPK is a negative regulator of the Warburg effect in Fumarate hydratase-deficient kidney cancer
